Reactions and enzymes of one metabolic pathway
1. (2E,6E)-farnesyl diphosphate + H2O = presilphiperfolan-8beta-ol + diphosphate
   enzyme: presilphiperfolanol synthase (EC 4.2.3.74)
   note: natural substrates
   ids: MetaCyc RXN-10640; SABIO-RK 15400; BRENDA BR49624
2. presilphiperfolan-8beta-ol + dioxygen = botrydial
   enzyme: no enzyme assigned
   note: natural substrates
   ids: MetaCyc RXN-10641
Gene names in square brackets are Swiss-Prot proteins with that EC number.

Pathway: botrydial biosynthesis (MetaCyc pathway; reactions matched in BKMS-react)